MNXR204431: reaction in the MetaNetX namespace

Reaction: R total + cholesterol = cholesterol ester + H2O
Not balanced or not checked.
Compounds:
- R total (MNXM1563866; vmhM:Rtotal), CO2*, charge -1, SMILES [*]C(=O)[O-]
- cholesterol (MNXM726122; chebi:16113), C27H46O, charge 0, SMILES CC(C)CCC[C@@H](C)[C@H]1CC[C@H]2[C@@H]3CC=C4C[C@@H](O)CC[C@]4(C)[C@H]3CC[C@]12C
- cholesterol ester (MNXM1564118; vmhM:xolest2_hs), C28H45O2*, charge 0, SMILES [*]C(=O)O[C@H]1CC[C@@]2(C)C(=CC[C@H]3[C@@H]4CC[C@H]([C@H](C)CCCC(C)C)[C@@]4(C)CC[C@@H]32)C1
- H2O (WATER; mnx:WATER), H2O, charge 0, SMILES [H]O[H]

The same reaction in each source database:
- VMH CHOLESTle: Water + cholesterol ester => h + cholesterol + R total
